L-demethylnoviosyl transferase
Rhea reaction RHEA:36695

Enzyme classification: EC 2.4.1.302, L-demethylnoviosyl transferase
Equation: dTDP-4-O-demethyl-beta-L-noviose + novobiocic acid = desmethyldescarbamoylnovobiocin + dTDP + H(+)
Left side:
- dTDP-4-O-demethyl-beta-L-noviose [dTDP-5,5-di-C-methyl-β-L-lyxose(2−)]: CHEBI:74153; formula C17H26N2O15P2, charge -2; SMILES Cc1cn([C@H]2C[C@H](O)[C@@H](COP(=O)([O-])OP(=O)([O-])O[C@H]3OC(C)(C)[C@H](O)[C@@H](O)[C@H]3O)O2)c(=O)[nH]c1=O
- novobiocic acid [novobiocic acid(1−)]: CHEBI:73953; formula C22H20NO6, charge -1; SMILES CC(C)=CCc1cc(C(=O)Nc2c([O-])c3ccc(O)c(C)c3oc2=O)ccc1O
Right side:
- desmethyldescarbamoylnovobiocin [desmethyldescarbamoylnovobiocin(1−)]: CHEBI:73957; formula C29H32NO10, charge -1; SMILES CC(C)=CCc1cc(C(=O)Nc2c([O-])c3ccc(O[C@@H]4OC(C)(C)[C@H](O)[C@@H](O)[C@H]4O)c(C)c3oc2=O)ccc1O
- dTDP [dTDP(3−)]: CHEBI:58369; formula C10H13N2O11P2, charge -3; SMILES Cc1cn([C@H]2C[C@H](O)[C@@H](COP(=O)([O-])OP(=O)([O-])[O-])O2)c(=O)[nH]c1=O
- H(+) [hydron]: CHEBI:15378; formula H, charge 1; SMILES [H+]
Reaction SMILES (left to right): CC1=CN([C@H]2C[C@H](O)[C@@H](COP(=O)([O-])OP(=O)([O-])O[C@H]3OC(C)(C)[C@H](O)[C@@H](O)[C@H]3O)O2)C(=O)NC1=O.CC(C)=CCC1=C(O)C=CC(C(=O)NC2=C([O-])C3=C(OC2=O)C(C)=C(O)C=C3)=C1>>CC(C)=CCC1=CC(C(=O)NC2=C([O-])C3=C(OC2=O)C(C)=C(O[C@@H]2OC(C)(C)[C@H](O)[C@@H](O)[C@H]2O)C=C3)=CC=C1O.CC1=CN([C@H]2C[C@H](O)[C@@H](COP(=O)([O-])OP(=O)([O-])[O-])O2)C(=O)NC1=O.[H+]
Status: approved, chemically balanced.
Cross-references: MetaCyc RXN-14544; KEGG R06770

Enzymes curated in Swiss-Prot (1 proteins, 1 organisms):
- Streptomyces niveus (Streptomyces spheroides): novM, L-demethylnoviosyl transferase (Q9L9F5; experimental; PMID:12680772)

Literature: PMID:12680772, PMID:12633109
